# Tbk1

Organism: Mus musculus
Source: iPTMnet
Note: the organism is that of the substrates

Substrates (phosphorylation sites) (3):
- Akt1 (Akt serine/threonine kinase 1): S378 (RLIMS-P); T195 (RLIMS-P); PMID 25606824
- Stat6 (signal transducer and activator of transcription 6): S407 (RLIMS-P); PMID 22000020
- Tbk1 (TANK-binding kinase 1): S172 (UniProt); PMID 23396211
